Organism: Rattus norvegicus
Source: PhosphoSitePlus regulatory sites

Modified sites with a known effect (2):
- S714 phosphorylation: GSPGKSPsKKKKKFR | function: intracellular localization | process: cytoskeletal reorganization | PMID 9679146
- S724 phosphorylation: KKKFRTPsFLKKSKK | function: intracellular localization | process: cytoskeletal reorganization | PMID 9607561; 9679146

Protein: Add1 (adducin 1)
Protein type: Cytoskeletal; Motility/polarity/chemotaxis
UniProt: Q63028
